Organism: Homo sapiens
Source: DisGeNet, disease

Members (2):
AQP5, KRT1

Category: PALMOPLANTAR KERATODERMA, NONEPIDERMOLYTIC